Ligand: GABA (made or released through SLC6A12+GAD1)
Organism: Homo sapiens

Receptors in cell-cell communication lists:
GABBR1 (Gamma-aminobutyric acid type B receptor subunit 1): listed by CellPhoneDB v5; Signaling by GABA; ligand-receptor
GABBR2 (Gamma-aminobutyric acid type B receptor subunit 2): listed by CellPhoneDB v5; Signaling by GABA; ligand-receptor
GABRA1+GABRB2: listed by CellPhoneDB v5; Signaling by GABA; ligand-receptor
GABRA1+GABRB2+GABRD: listed by CellPhoneDB v5; Signaling by GABA; ligand-receptor
GABRA1+GABRB2+GABRG2: listed by CellPhoneDB v5; Signaling by GABA; ligand-receptor
GABRA1+GABRB3: listed by CellPhoneDB v5; Signaling by GABA; ligand-receptor
GABRA1+GABRB3+GABRG2: listed by CellPhoneDB v5; Signaling by GABA; ligand-receptor
GABRA2+GABRB3+GABRG2: listed by CellPhoneDB v5; Signaling by GABA; ligand-receptor
GABRA3+GABRB3+GABRE: listed by CellPhoneDB v5; Signaling by GABA; ligand-receptor
GABRA3+GABRB3+GABRG2: listed by CellPhoneDB v5; Signaling by GABA; ligand-receptor
GABRA3+GABRB3+GABRQ: listed by CellPhoneDB v5; Signaling by GABA; ligand-receptor
GABRA4+GABRB2+GABRD: listed by CellPhoneDB v5; Signaling by GABA; ligand-receptor
GABRA4+GABRB3+GABRD: listed by CellPhoneDB v5; Signaling by GABA; ligand-receptor
GABRA4+GABRB3+GABRG2: listed by CellPhoneDB v5; Signaling by GABA; ligand-receptor
GABRA5+GABRB3+GABRG2: listed by CellPhoneDB v5; Signaling by GABA; ligand-receptor
GABRA6+GABRB3+GABRD: listed by CellPhoneDB v5; Signaling by GABA; ligand-receptor
GABRA6+GABRB3+GABRG2: listed by CellPhoneDB v5; Signaling by GABA; ligand-receptor